Polypeptide chain elongation in Acidovorax ebreus (strain TPSY) (Diaphorobacter sp. (strain TPSY))

Class: Protein biosynthesis

Member: Elongation factor P, gene efp (Dtpsy_2362), UniProt B9MC94
  Location: Cytoplasm
  Function: Involved in peptide bond synthesis. Stimulates efficient translation and peptide-bond synthesis on native or reconstituted 70S ribosomes in vitro. Probably functions indirectly by altering the affinity of the ribosome for aminoacyl-tRNA, thus increasing their reactivity as acceptors for peptidyl transferase.
  Evidence for the pathway: by sequence model
